OR7A10 (olfactory receptor, family 7, subfamily A, member 10)
Signalling relations curated in SPIKE. Organism: Homo sapiens.

Member of: Olfactory receptors-F7 (family)